MNXR174304: cellulose-sulfate sulfohydrolase

Reaction: CELLULOSE (MNXM497080) + sulfate (MNXM58) = CPD-13005 (MNXM731478)
Not balanced or not checked.
Compounds:
- CELLULOSE (MNXM497080; seedM:cpd22518), C24H40O19*2, charge 0, SMILES [*][C@H]1[C@H](O)[C@@H](O)[C@H](O[C@H]2[C@H](O)[C@@H](O)[C@H](O[C@H]3[C@H](O)[C@@H](O)[C@H](O[C@H]4[C@H](O)[C@@H](O)[C@H]([*])O[C@@H]4CO)O[C@@H]3CO)O[C@@H]2CO)O[C@@H]1CO
- sulfate (MNXM58; chebi:16189), O4S, charge -2, SMILES O=S(=O)([O-])[O-]
- CPD-13005 (MNXM731478; seedM:cpd23691), C24H36O31S4*2, charge -4, SMILES [*][C@H]1[C@H](O)[C@@H](O)[C@H](O[C@H]2[C@H](O)[C@@H](O)[C@H](O[C@H]3[C@H](OS(=O)(=O)[O-])[C@@H](O)[C@H](O[C@H]4[C@H](O)[C@@H](OS(=O)(=O)[O-])[C@H]([*])O[C@@H]4CO)O[C@@H]3COS(=O)(=O)[O-])O[C@@H]2CO)O[C@@H]1COS(=O)(=O)[O-]
EC numbers: 3.1.6.7 (cellulose-polysulfatase)

The same reaction in each source database:
- ModelSEED rxn17889 (cellulose-sulfate sulfohydrolase; 3.1.6.7-RXN.c; cellulose-polysulfatase): CPD-13005 = Sulfate + CELLULOSE
